SynGO synapse annotation of Grm1
Organism: Rattus norvegicus
Type: Gene Ontology causal activity model
Rationale: This paper describes immuno-EM data demonstrating that in hippocampus and cerebellum of rats, mGluR1 is preferentially localized at the periphery of the postsynaptic density. 24/2/2017 Pim "integral component ..." term derived from TM domains in protein.. Experimental description: from M&M: Preparation of Animals and Tissue Ten adult female or male rats (100-400g) were deeply anesthetized with sodium pentobarbital(150 mg/kg,i.p.). They were per-fused through the aorta with NaCl solution (O.Y%, 1 min) followed by ice-cold fixative containing 4%paraformaldehyde, 0.025%-0.1% glutaraldehyde, and approximately0.2% picricacid (Somogyi and Takagi, 1982) made up in 0.1 M phosphate buffer (PB, pH7.2), for 10-30 min.

Annotated activities:
1. activity of Grm1 [electron microscopy, immunodetection assay: PMID 8104433]
   occurs in: postsynaptic density membrane (part of glutamatergic synapse (part of cerebellum)) [PMID 8104433]

2. activity of Grm1 [electron microscopy, immunodetection assay: PMID 8104433]
   occurs in: postsynaptic density membrane (part of glutamatergic synapse (part of hippocampal formation)) [PMID 8104433]

Gene products: Grm1